# Peroxisome proliferator-activated receptor gamma coactivator 1-alpha (PPARGC1A, UniProt Q9UBK2)

Organism: Homo sapiens

## Function
Transcriptional coactivator for steroid receptors and nuclear receptors. Greatly increases the transcriptional activity of PPARG and thyroid hormone receptor on the uncoupling protein promoter. Can regulate key mitochondrial genes that contribute to the program of adaptive thermogenesis. Plays an essential role in metabolic reprogramming in response to dietary availability through coordination of the expression of a wide array of genes involved in glucose and fatty acid metabolism. Induces the expression of PERM1 in the skeletal muscle in an ESRRA-dependent manner. Also involved in the integration of the circadian rhythms and energy metabolism. Required for oscillatory expression of clock genes, such as ARNTL/BMAL1 and NR1D1, through the coactivation of RORA and RORC, and metabolic genes, such as PDK4 and PEPCK.

## Regulation
NAD-dependent protein deacetylase sirtuin-1 activates (+) [Peroxisome proliferator-activated receptor gamma coactivator 1-alpha:Nuclear receptor ROR-alpha]
[Peroxisome proliferator-activated receptor gamma coactivator 1-alpha:Nuclear receptor ROR-alpha] activates (+) BMAL1/CLOCK complex